Organism: Homo sapiens

Regulation collected from pathway and interaction resources:
1. Signalling regulators without a cited paper, each activates [this gene product]: CREBBP, EP300, NFKB1, RELA, SMAD3, TP53 [Wang]
2. NFKB1 complex induces transcription of [this gene product] [ExTRI, GEREDB, TRRUST; PMID 12237307, 12686724, 15665513, 18176092, 20198339]
3. NFKB1+NFKB2 complex induces transcription of [this gene product] [ExTRI, GEREDB, TRRUST; PMID 12237307, 12686724, 15665513, 18176092, 20198339]
4. NFKB1+REL complex induces transcription of [this gene product] [ExTRI, GEREDB, TRRUST; PMID 12237307, 12686724, 15665513, 18176092, 20198339]
5. NFKB1+RELA complex induces transcription of [this gene product] [ExTRI, GEREDB, TRRUST; PMID 12237307, 12686724, 15665513, 18176092, 20198339]
6. NFKB1+RELB complex induces transcription of [this gene product] [ExTRI, GEREDB, TRRUST; PMID 12237307, 12686724, 15665513, 18176092, 20198339]
7. NFKB2 complex induces transcription of [this gene product] [ExTRI, GEREDB, TRRUST; PMID 12237307, 12686724, 15665513, 18176092, 20198339]
8. NFKB2+REL complex induces transcription of [this gene product] [ExTRI, GEREDB, TRRUST; PMID 12237307, 12686724, 15665513, 18176092, 20198339]
9. NFKB2+RELA complex induces transcription of [this gene product] [ExTRI, GEREDB, TRRUST; PMID 12237307, 12686724, 15665513, 18176092, 20198339]
10. NFKB2+RELB complex induces transcription of [this gene product] [ExTRI, GEREDB, TRRUST; PMID 12237307, 12686724, 15665513, 18176092, 20198339]
11. REL complex induces transcription of [this gene product] [ExTRI, GEREDB, TRRUST; PMID 12237307, 12686724, 15665513, 18176092, 20198339]
12. RELA complex induces transcription of [this gene product] [ExTRI, GEREDB, TRRUST; PMID 12237307, 12686724, 15665513, 18176092, 20198339]
13. RELA+RELB complex induces transcription of [this gene product] [ExTRI, GEREDB, TRRUST; PMID 12237307, 12686724, 15665513, 18176092, 20198339]
14. RELB complex induces transcription of [this gene product] [ExTRI, GEREDB, TRRUST; PMID 12237307, 12686724, 15665513, 18176092, 20198339]
15. REL+RELA complex induces transcription of [this gene product] [ExTRI, GEREDB, TRRUST; PMID 12237307, 12686724, 15665513, 18176092, 20198339]
16. REL+RELB complex induces transcription of [this gene product] [ExTRI, GEREDB, TRRUST; PMID 12237307, 12686724, 15665513, 18176092, 20198339]
17. RELA (Transcription factor p65) induces transcription of [this gene product] [ExTRI, GEREDB, TRRUST, DoRothEA confidence D; PMID 12237307, 12686724, 18176092, 19014523]
18. SP1 (Transcription factor Sp1) induces transcription of [this gene product] [DoRothEA-A, ExTRI, HTRI, HTRIdb, PAZAR, RegNetwork, TFactS, TRED, TRRD, TRRUST, DoRothEA confidence A; PMID 11212251, 12077147, 12082130, 9224654]
19. CDX2 (Homeobox protein CDX-2) induces transcription of [this gene product] [DoRothEA-A, ExTRI, HTRI, HTRIdb, KEGG, NTNU.Curated, SIGNOR, TFe, TRRUST, DoRothEA confidence A; PMID 12559945, 14525978, 16118348]
20. CREB1 (Cyclic AMP-responsive element-binding protein 1) induces transcription of [this gene product] [ExTRI, GEREDB, NTNU.Curated; PMID 16227528, 17646388, 20198339]
21. ATOH1 (Transcription factor ATOH1) induces transcription of [this gene product] [ExTRI, GEREDB, NTNU.Curated, SIGNOR, TRRUST, DoRothEA confidence D; PMID 16382053, 17000673]
22. CDX1 (Homeobox protein CDX-1) induces transcription of [this gene product] [ExTRI, NTNU.Curated; PMID 12559945, 14525978]
23. GATA4 (Transcription factor GATA-4) induces transcription of [this gene product] [ExTRI, NTNU.Curated, Pavlidis2021; PMID 15541382, 18336786]
24. NFKB1 (Nuclear factor NF-kappa-B p105 subunit) induces transcription of [this gene product] [TRRUST, DoRothEA confidence D; PMID 12686724, 18176092]
25. ATF1 (Cyclic AMP-dependent transcription factor ATF-1) induces transcription of [this gene product] [ExTRI, NTNU.Curated, TRRUST, DoRothEA confidence D; PMID 16227528]
26. CTCF (Transcriptional repressor CTCF) represses transcription of [this gene product] [ExTRI, NTNU.Curated, PAZAR, DoRothEA confidence D; PMID 23303185]
27. FOXA1 (Hepatocyte nuclear factor 3-alpha) induces transcription of [this gene product] [ExTRI, NTNU.Curated, PAZAR, Pavlidis2021, DoRothEA confidence D; PMID 18336786]
28. FOXA2 (Hepatocyte nuclear factor 3-beta) induces transcription of [this gene product] [ExTRI, NTNU.Curated, Pavlidis2021; PMID 18336786]
29. NFATC3 (Nuclear factor of activated T-cells, cytoplasmic 3) induces transcription of [this gene product] [ExTRI, NTNU.Curated; PMID 22696685]
30. SMAD4 (SMAD family member 4) induces transcription of [this gene product] [ExTRI, NTNU.Curated; PMID 18498120]
31. SOX9 (Transcription factor SOX-9) represses transcription of [this gene product] [ExTRI, NTNU.Curated; PMID 15240568]
32. SP3 (Transcription factor Sp3) induces transcription of [this gene product] [ExTRI, NTNU.Curated, RegNetwork, TRED, TRRUST, DoRothEA confidence A; PMID 11212251]
33. SPDEF (SAM pointed domain-containing Ets transcription factor) induces transcription of [this gene product] [TRRUST, DoRothEA confidence D; PMID 19786015]
34. TP53 (Cellular tumor antigen p53) induces transcription of [this gene product] [DoRothEA-A, ExTRI, GEREDB, HTRI, HTRIdb, RegNetwork, TFactS, TRED, TRRUST, DoRothEA confidence A; PMID 12374798]
35. hsa-miR-939-3p targets the mRNA of [this gene product] [miRTarBase; PMID 36852302]
36. Small molecules without a cited paper, each acts on [this gene product]: 3385, 451668 [CancerDrugsDB]
37. Binding partners, no direction known: [this gene product] [HINT, HPRD; PMID 31310764, 33031746, 35377815, 37031240, 12417297]

Intercellular roles and location: ecm, extracellular, intracellular, secreted

Target: MUC2
Identifier: Q02817
Protein name: Mucin-2